DCC (Homo sapiens): relations recorded in Comparative Toxicogenomics Database
Gene-to-gene relations here were derived automatically, often by joining two papers through a shared chemical. They need not mean that one gene acts on the other.

DCC has its expression controlled by BMP4 [PMID 34480604]; EGF [PMID 34480604]; FGF1 [PMID 34480604]; FGF2 [PMID 34480604]; FGF9 [PMID 34480604]; HGF [PMID 34480604]; INHBA [PMID 34480604]; NOG [PMID 27188386]; WNT3A [PMID 34480604].
DCC is affected by (+)-taxifolin [PMID 17541156]; 5-aza-2'-deoxycytidine [PMID 19329758]; Arsenic Trioxide [PMID 11940349]; CGP 52608 [PMID 28238834]; CHIR 99021 [PMID 34480604]; L-ascorbic acid [PMID 34480604]; L-ascorbic acid 2-phosphate [PMID 34480604]; Nor-9-carboxy-delta9-THC [PMID 30521419]; XAV939 [PMID 34480604]; acrylamide [PMID 32763439]; arotinoid acid [PMID 34480604]; belinostat [PMID 27188386]; benzo[a]pyrene [PMID 27901495]; bisphenol A [PMID 31601247]; copper(II) sulfate [PMID 19549813]; cortisol [PMID 34480604]; diethylstilbestrol [PMID 15766595]; dioxygen [PMID 17914565]; dorsomorphin [PMID 27188386]; entinostat [PMID 26272509, 27188386]; fonofos [PMID 22847954]; fulvestrant [PMID 31601247]; lead(0) [PMID 28903495]; nickel atom [PMID 14575637]; panobinostat [PMID 26272509, 27188386].
DCC is affected by parathion [PMID 22847954]; phenylmercury acetate [PMID 27188386]; sodium arsenite [PMID 28589171]; terbufos [PMID 22847954]; thimerosal [PMID 27188386]; trichostatin A [PMID 14575637, 24935251, 26272509, 27188386]; valproic acid [PMID 23179753, 24383497, 24935251, 26272509, 27188386, 28001369 and 1 more]; vorinostat [PMID 26272509, 27188386].
DCC is in a complex with RORA.